Type: protein
Organism: Homo sapiens

Curated causal relations that act on it:
NOD1 (Nucleotide-binding oligomerization domain-containing protein 1) up-regulates the activity of [this protein] by binding.
  Evidence (PMID 19898471; Homo sapiens, HeLa cell): By a mechanism independent of the adaptor RIP2 and transcription factor NF-kappaB, Nod1 and Nod2 recruited the autophagy protein [this protein] to the plasma membrane at the bacterial entry site. Our results link bacterial sensing by Nod proteins to the induction of autophagy and provide a functional link between Nod2 and [this protein], which are encoded by two of the most important genes associated with Crohn's disease.

NOD2 (Nucleotide-binding oligomerization domain-containing protein 2) up-regulates the activity of [this protein] by binding.
  Evidence (PMID 19898471; Homo sapiens, HeLa cell): By a mechanism independent of the adaptor RIP2 and transcription factor NF-kappaB, Nod1 and Nod2 recruited the autophagy protein [this protein] to the plasma membrane at the bacterial entry site. Our results link bacterial sensing by Nod proteins to the induction of autophagy and provide a functional link between Nod2 and [this protein], which are encoded by two of the most important genes associated with Crohn's disease.

RAB33B (Ras-related protein Rab-33B) up-regulates [this protein] by binding.
  Evidence (PMID 18448665; Homo sapiens): Olgi-resident small gtpase rab33b interacts with atg16l and modulates autophagosome formation.

WIPI1 (WD repeat domain phosphoinositide-interacting protein 1) up-regulates the quantity of [this protein] by binding.
  Evidence (PMID 28561066; Homo sapiens, U2-OS cell): WIPI1 assists WIPI2 in recruiting ATG16L for LC3 lipidation. WIPI1-WIPI2 heterodimer may function more efficiently in ATG16L complex recruitment.

WIPI2 (WD repeat domain phosphoinositide-interacting protein 2) up-regulates the quantity of [this protein] by binding.
  Evidence (PMID 28561066; Homo sapiens, U2-OS cell): WIPI1 assists WIPI2 in recruiting ATG16L for LC3 lipidation. WIPI1-WIPI2 heterodimer may function more efficiently in ATG16L complex recruitment.

TFE3 (Transcription factor E3) increases the expression of [this protein] by transcriptional regulation (indirect).
  Evidence (PMID 24448649): The most significantly up-regulated genes encode proteins that play an essential role in formation of autophagosomes ([this protein], ATG9B, GABARAPL1, and WIPI1), as well as their degradation (UVRAG). Analysis of the LC3II/LC3I ratio upon TFE3, TFEB, or MITF1 overexpression confirmed autophagy induction (Fig. 4, B and C). Accordingly, we observed an accumulation of autophagosomes in TFE3-expressing cells

hsa-miR-106a (non-coding RNA) destabilizes [this protein] by post transcriptional regulation.
  Evidence (PMID 33505399; Homo sapiens, HEK-293H cell): Overexpression of miR-106a results in a significant decrease in [this protein] expression levels. miR-106a inhibitor significantly enhanced luciferase activity in HEK 293T cells confirming that [this protein] is a putative target of miR-106a.

GAN (Gigaxonin) down-regulates the quantity of [this protein] by ubiquitination.
  Evidence (PMID 30770803; Chlorocebus aethiops, COS-7 cell): Here we identify Gigaxonin24, an E3 ligase mutated in a fatal neurodegenerative disease called giant axonal neuropathy (GAN)25, as the first regulator of [this protein]. Gigaxonin poly-ubiquitinates and controls the degradation of [this protein], and is essential to activate autophagy.

Regulated entity: ATG16L1
Identifier: Q676U5
Protein name: Autophagy-related protein 16-1